Scheme of the proanthocyanidin synthesis pathway
Biochemical and Functional Characterization of Anthocyanidin Reductase (ANR) from Mangifera indica L. Lin Tan, et al. Molecules. 2018 Nov;23(11):2876. PMC6278290, F1
